ferric-sorbitol-citrate
Homo sapiens, Comparative Toxicogenomics Database, MeSH C421458

Ferric-sorbitol-citrate results in decreased expression of:
- TFRC (PMID 17257079)
